# NDUFS3
Organism: Homo sapiens
Identifier: O75489
Protein name: NADH dehydrogenase [ubiquinone] iron-sulfur protein 3, mitochondrial

Regulation collected from pathway and interaction resources:
NDUFAF1 (Complex I intermediate-associated protein 30, mitochondrial) acts on NDUFS3 [ACSN, HINT; PMID 15526035, 16200211, 16218961, 17344420, 20025615, 20816094, 17557076, 24344204, 27499296, 33961781]
ACAD9 (Complex I assembly factor ACAD9, mitochondrial) acts on NDUFS3 [ACSN, HINT; PMID 15526035, 16200211, 16218961, 17344420, 20025615, 20816094, 24344204, 27499296]
ECSIT (Evolutionarily conserved signaling intermediate in Toll pathway, mitochondrial) acts on NDUFS3 [ACSN, HINT; PMID 15526035, 16200211, 16218961, 17344420, 20025615, 20816094, 24344204, 33961781]
NDUFS2 (NADH dehydrogenase [ubiquinone] iron-sulfur protein 2, mitochondrial) acts on NDUFS3 [ACSN, HINT, IntAct; PMID 18485875, 15250827, 24344204, 27499296, 28844695, 33961781, 19688755]
NDUFA5 (NADH dehydrogenase [ubiquinone] 1 alpha subcomplex subunit 5) acts on NDUFS3 [ACSN, HINT, HuRI, IntAct; PMID 18485875, 24344204, 27499296, 28844695, 33961781, 32296183]
NDUFA7 (NADH dehydrogenase [ubiquinone] 1 alpha subcomplex subunit 7) acts on NDUFS3 [ACSN, HINT; PMID 18485875, 24344204, 27499296, 28844695, 33961781]
NDUFA9 (NADH dehydrogenase [ubiquinone] 1 alpha subcomplex subunit 9, mitochondrial) acts on NDUFS3 [ACSN, HINT, InnateDB; PMID 18485875, 24344204, 27499296, 28844695, 33961781]
NDUFS1 (NADH-ubiquinone oxidoreductase 75 kDa subunit, mitochondrial) acts on NDUFS3 [ACSN, HINT; PMID 18485875, 24344204, 27499296, 28844695, 33961781]
NDUFS4 (NADH dehydrogenase [ubiquinone] iron-sulfur protein 4, mitochondrial) acts on NDUFS3 [ACSN, HINT; PMID 18485875, 24344204, 27499296, 28844695, 33961781]
NDUFS7 (NADH dehydrogenase [ubiquinone] iron-sulfur protein 7, mitochondrial) acts on NDUFS3 [ACSN, HINT; PMID 18485875, 24344204, 27499296, 28844695, 33961781]
NDUFS8 (NADH dehydrogenase [ubiquinone] iron-sulfur protein 8, mitochondrial) acts on NDUFS3 [ACSN, HINT; PMID 18485875, 24344204, 27499296, 28844695, 33961781]
NDUFV2 (NADH dehydrogenase [ubiquinone] flavoprotein 2, mitochondrial) acts on NDUFS3 [ACSN, HINT; PMID 18485875, 15250827, 24344204, 27499296, 33961781]
NDUFA12 (NADH dehydrogenase [ubiquinone] 1 alpha subcomplex subunit 12) acts on NDUFS3 [ACSN, HINT; PMID 18485875, 24344204, 27499296, 33961781]
NDUFA13 (NADH dehydrogenase [ubiquinone] 1 alpha subcomplex subunit 13) acts on NDUFS3 [ACSN, HINT; PMID 18485875, 24344204, 27499296, 33961781]
NDUFA2 (NADH dehydrogenase [ubiquinone] 1 alpha subcomplex subunit 2) acts on NDUFS3 [ACSN, HINT; PMID 18485875, 24344204, 27499296, 33961781]
NDUFA6 (NADH dehydrogenase [ubiquinone] 1 alpha subcomplex subunit 6) acts on NDUFS3 [ACSN, HINT; PMID 18485875, 12611891, 27499296, 28844695]
NDUFB11 (NADH dehydrogenase [ubiquinone] 1 beta subcomplex subunit 11, mitochondrial) acts on NDUFS3 [ACSN, HINT; PMID 18485875, 24344204, 27499296, 33961781]
NDUFB4 (NADH dehydrogenase [ubiquinone] 1 beta subcomplex subunit 4) acts on NDUFS3 [ACSN, HINT; PMID 18485875, 24344204, 27499296, 33961781]
NDUFB8 (NADH dehydrogenase [ubiquinone] 1 beta subcomplex subunit 8, mitochondrial) acts on NDUFS3 [ACSN, HINT; PMID 18485875, 24344204, 27499296, 33961781]
NDUFS5 (NADH dehydrogenase [ubiquinone] iron-sulfur protein 5) acts on NDUFS3 [ACSN, HINT; PMID 18485875, 24344204, 27499296, 33961781]
NDUFS6 (NADH dehydrogenase [ubiquinone] iron-sulfur protein 6, mitochondrial) acts on NDUFS3 [ACSN, HINT; PMID 18485875, 24344204, 27499296, 33961781]
NDUFV1 (NADH dehydrogenase [ubiquinone] flavoprotein 1, mitochondrial) acts on NDUFS3 [ACSN, HINT; PMID 18485875, 24344204, 27499296, 33961781]
NDUFV3 (NADH dehydrogenase [ubiquinone] flavoprotein 3, mitochondrial) acts on NDUFS3 [ACSN, HINT; PMID 18485875, 24344204, 27499296, 33961781]
MT-ND1 (NADH-ubiquinone oxidoreductase chain 1) acts on NDUFS3 [ACSN, HINT; PMID 18485875, 24344204, 33961781]
MT-ND5 (NADH-ubiquinone oxidoreductase chain 5) acts on NDUFS3 [ACSN, HINT; PMID 18485875, 24344204, 33961781]
NDUFA11 (NADH dehydrogenase [ubiquinone] 1 alpha subcomplex subunit 11) acts on NDUFS3 [ACSN, HINT; PMID 18485875, 24344204, 27499296]
NDUFA3 (NADH dehydrogenase [ubiquinone] 1 alpha subcomplex subunit 3) acts on NDUFS3 [ACSN, HINT; PMID 18485875, 27499296, 33961781]
NDUFB10 (NADH dehydrogenase [ubiquinone] 1 beta subcomplex subunit 10) acts on NDUFS3 [ACSN, HINT; PMID 18485875, 24344204, 27499296]
NDUFB3 (NADH dehydrogenase [ubiquinone] 1 beta subcomplex subunit 3) acts on NDUFS3 [ACSN, HINT; PMID 18485875, 27499296, 33961781]
NDUFB5 (NADH dehydrogenase [ubiquinone] 1 beta subcomplex subunit 5, mitochondrial) acts on NDUFS3 [ACSN, HINT; PMID 18485875, 27499296, 33961781]
NDUFB7 (NADH dehydrogenase [ubiquinone] 1 beta subcomplex subunit 7) acts on NDUFS3 [ACSN, HINT; PMID 18485875, 24344204, 27499296]
NDUFB9 (NADH dehydrogenase [ubiquinone] 1 beta subcomplex subunit 9) acts on NDUFS3 [ACSN, HINT; PMID 18485875, 27499296, 33961781]
MT-ND3 (NADH-ubiquinone oxidoreductase chain 3) acts on NDUFS3 [ACSN, HINT; PMID 18485875, 28844695]
MT-ND6 (NADH-ubiquinone oxidoreductase chain 6) acts on NDUFS3 [ACSN, HINT, InnateDB; PMID 18485875, 24344204]
NDUFB6 (NADH dehydrogenase [ubiquinone] 1 beta subcomplex subunit 6) acts on NDUFS3 [ACSN, HINT, InnateDB; PMID 18485875, 33961781]
AR (Androgen receptor) regulates transcription of NDUFS3 [HTRIdb; PMID 20610535]

Intercellular roles and location: intracellular